hsa-miR-378a-3p
Organism: Homo sapiens
Identifier: MIMAT0000732

Regulation collected from pathway and interaction resources:
1. IL4 (Interleukin-4) induces transcription of hsa-miR-378a-3p [TransmiR; PMID 22855601]
2. JUN (Transcription factor Jun) induces transcription of hsa-miR-378a-3p [TransmiR; PMID 25142877]
3. MYOD1 (Myoblast determination protein 1) induces transcription of hsa-miR-378a-3p [TransmiR; PMID 21471220]
4. RELA (Transcription factor p65) represses transcription of hsa-miR-378a-3p [TransmiR; PMID 27001906]
5. RUNX1 (Runt-related transcription factor 1) represses transcription of hsa-miR-378a-3p [TransmiR; PMID 26749280]